EC 3.5.99.6: glucosamine-6-phosphate deaminase (BRENDA) (part 2 of 3)
Reaction: alpha-D-glucosamine 6-phosphate + H2O = D-fructose 6-phosphate + NH3

Protein in Homo sapiens: studied in [Pattabiraman 1961, Weidanz 1995]; GNPDA1 (P46926) [Arreola 2003]; GNPDA1 (P46926), GNPDA2 (Q8TDQ7) (GNPDA1 (P46926): isozyme GNPDA1; isozyme GNPDA1; GNPDA2 (Q8TDQ7): isozyme GNPDA2; isozyme GNPDA2) [Alvarez-Anorve 2011]; GNPDA1 (P46926), GNPDA2 (Q8TDQ7) [Oikari 2016]
Natural substrates and products in Homo sapiens: the activity of the enzyme in erythrocytes is low, indicating that hexosamine catabolism is not a major source of energy in the erythrocyte [Weidanz 1995]; D-glucosamine 6-phosphate + H2O -> D-fructose 6-phosphate + NH3 [Alvarez-Anorve 2011]; alpha-D-glucosamine 6-phosphate + H2O <=> D-fructose 6-phosphate + NH3 [Oikari 2016]; alpha-D-glucosamine 6-phosphate + H2O <=> D-fructose 6-phosphate + NH3 (in standard culture conditions keratinocyte GNPDAs mainly catalyze the reaction from GlcN6P back to Fru6P) [Oikari 2016]
Substrates and products in Homo sapiens: D-glucosamine 6-phosphate + H2O <=> D-fructose 6-phosphate + NH3 [Pattabiraman 1961, Arreola 2003]; D-glucosamine 6-phosphate + H2O -> D-fructose 6-phosphate + NH3 [Weidanz 1995]
Metals and ions in Homo sapiens: Co2+ (activates) [Pattabiraman 1961]; Hg2+ (activates) [Pattabiraman 1961]; Mg2+ (activates) [Pattabiraman 1961]; Mn2+ (activates, reverses inhibition by EDTA) [Pattabiraman 1961]; Mn2+, Hg2+, Mg2+, Co2+ and Ni2+ enhance in decreasing order the activity in both directions [Pattabiraman 1961]; Ni2+ (activates) [Pattabiraman 1961]
Activators (+) in Homo sapiens: PCMB (inhibits at high concentrations, activates at low concentrations) [Pattabiraman 1961]; N-acetylgalactosamine [Weidanz 1995]; N-acetylglucosamine [Weidanz 1995]; UDP-N-acetylglucosamine (slight activation at 0.00167-0.167 mM, slight inhibition at 1.67 mM) [Weidanz 1995]; N-acetylglucosamine 6-phosphate (GlcNAc6P, allosteric site ligand, behaving as a V activator and a K inhibitor: in the absence of GlcNAc6P, the apparent kcat of the enzyme is so low, that GlcNAc6P behaves as an essential activator. Additionally, substrate inhibition, dependent on GlcNAc6P concentration, is observed, Monod allosteric model with some additional postulates, overview. The ligand binds to either enzyme conformational state, but with higher affinity for the R form) [Alvarez-Anorve 2011]
Inhibitors (-) in Homo sapiens: Cd2+ [Pattabiraman 1961]; cysteine [Pattabiraman 1961]; diphosphate [Pattabiraman 1961]; EDTA [Pattabiraman 1961]; PCMB (inhibits at high concentrations, activates at low concentrations) [Pattabiraman 1961]; Cu2+ [Weidanz 1995]; D-fructose 1,6-diphosphate [Weidanz 1995]; D-fructose 6-phosphate [Weidanz 1995]; D-glucose 6-phosphate [Weidanz 1995]; EDTA (no inhibition) [Weidanz 1995]; N-acetylglucosamine 6-phosphate [Weidanz 1995]; Ni2+ [Weidanz 1995]; UDP-N-acetylglucosamine (slight inhibition at 1.67 mM, slight activation at 0.00167-0.167 mM) [Weidanz 1995]; Zn2+ [Weidanz 1995]
KM in Homo sapiens: 0.25 mM for D-glucosamine 6-phosphate (pH 8.5, 37°C, in presence of N-acetylglucosamine 6-phosphate and Mn2+) [Pattabiraman 1961]; 2.37 mM for D-glucosamine 6-phosphate (pH 8.5, 37°C, without activator) [Pattabiraman 1961]; 3.5 mM for D-fructose 6-phosphate (pH 8.5, 37°C, in presence of N-acetylglucosamine 6-phosphate and Mn2+) [Pattabiraman 1961]; 16 mM for NH4+ (pH 8.5, 37°C, in presence of N-acetylglucosamine 6-phosphate and Mn2+) [Pattabiraman 1961]; 22.5 mM for D-fructose 6-phosphate (pH 8.5, 37°C, in absence of activators) [Pattabiraman 1961]; 25 mM for NH4+ (in absence of activators) [Pattabiraman 1961]; 0.041 mM for D-glucosamine 6-phosphate (pH 9, 37°C) [Weidanz 1995]; allosteric enzyme, hGNPDA1 enzyme displays hyperbolic kinetics but very low-activity in the absence of GlcNAc6P, kinetic analysis and modelling of both reaction directions, detailed overview [Alvarez-Anorve 2011]; 0.27 mM for D-glucosamine 6-phosphate (recombinant wild-type isozyme GNPDA1, pH 8.0, 30°C, kinetic method 1, in absence of N-acetylglucosamine 6-phosphate) [Alvarez-Anorve 2011]; 2 mM for D-glucosamine 6-phosphate (recombinant isozyme GNPDA1 275 truncation mutant, pH 8.0, 30°C, kinetic method 1) [Alvarez-Anorve 2011]; 16.5 mM for D-glucosamine 6-phosphate (recombinant wild-type isozyme GNPDA1, pH 8.0, 30°C, kinetic method 1, in presence of saturating concentration of N-acetylglucosamine 6-phosphate) [Alvarez-Anorve 2011]
kcat in Homo sapiens: 41.2 s-1 for D-glucosamine 6-phosphate (recombinant isozyme GNPDA1 268 truncation mutant, pH 8.0, 30°C, kinetic method 2) [Alvarez-Anorve 2011]; 44.2 s-1 for D-glucosamine 6-phosphate (recombinant isozyme GNPDA1 275 truncation mutant, pH 8.0, 30°C, kinetic method 1) [Alvarez-Anorve 2011]; 74 s-1 for D-glucosamine 6-phosphate (recombinant isozyme GNPDA1 275 truncation mutant, pH 8.0, 30°C, kinetic method 2) [Alvarez-Anorve 2011]; 228 s-1 for D-glucosamine 6-phosphate (recombinant wild-type isozyme GNPDA1, pH 8.0, 30°C, kinetic method 1, in presence of saturating concentration of N-acetylglucosamine 6-phosphate) [Alvarez-Anorve 2011]; 260 s-1 for D-glucosamine 6-phosphate (recombinant wild-type isozyme GNPDA1, pH 8.0, 30°C, kinetic method 2, in presence of saturating concentration of N-acetylglucosamine 6-phosphate) [Alvarez-Anorve 2011]
Function in Homo sapiens: possible functional significance of the C-terminal extension of hGNPDA1 isozyme, which is not present in isoform 2 [Alvarez-Anorve 2011]; physiological function (hGNPDA1 can be important for the maintenance of an adequate level of the pool of the UDP-GlcNAc6P, the N-acetylglucosylaminyl donor for many reactions in the cell) [Alvarez-Anorve 2011]; malfunction (depletion of GFAT1 reduces the cellular pool of UDP-GlcNAc and hyaluronan synthesis, while simultaneous blocking of both isozymes GNPDA1 and GDPDA2 exerts opposite effects, indicating that in standard culture conditions keratinocyte GNPDAs mainly catalyze the reaction from GlcN6P back to Fru6P. When hexosamine biosynthesis is blocked by GFAT1 siRNA, the effect by GNPDAs is reversed, now catalyzing Fru6P towards GlcN6P, likely in an attempt to maintain UDPGlcNAc content. Silencing of these enzymes also changes the gene expression of related enzymes: GNPDA1 siRNA induces GFAT2 which is hardly measurable in these cells under standard culture conditions, GNPDA2 siRNA increases GFAT1, and GFAT1 siRNA increases the expression of hyaluronan synthase 2 (HAS2). Silencing of GFAT1 stimulates GNPDA1 and GDPDA2, and inhibites cell migration. The multiple delicate adjustments of these reactions demonstrate the importance of hexosamine biosynthesis in cellular homeostasis, known to be deranged in diseases like diabetes and cancer. GNPDA1 siRNA, while ineffective by itself, could largely prevent the influence of mannose on UDP-GlcNAc and hyaluronan synthesis, thus raising GNPDA1 as a specific candidate for the target of mannose. The finding that GNPDA1 siRNA does not counteract the mannose-induced depletion of cell surface hyaluronan suggests that in addition to GNPDA1 mannose may target cell surface receptor activity) [Oikari 2016]; malfunction (depletion of GFAT1 reduces the cellular pool of UDP-GlcNAc and hyaluronan synthesis, while simultaneous blocking of both isozymes GNPDA1 and GDPDA2 exerts opposite effects, indicating that in standard culture conditions keratinocyte GNPDAs mainly catalyze the reaction from GlcN6P back to Fru6P. When hexosamine biosynthesis is blocked by GFAT1 siRNA, the effect by GNPDAs is reversed, now catalyzing Fru6P towards GlcN6P, likely in an attempt to maintain UDPGlcNAc content. Silencing of these enzymes also changes the gene expression of related enzymes:GNPDA1 siRNA induces GFAT2 which is hardly measurable in these cells under standard culture conditions, GNPDA2 siRNA increases GFAT1, and GFAT1 siRNA increases the expression of hyaluronan synthase 2 (HAS2). Silencing of GFAT1 stimulates GNPDA1 and GDPDA2, and inhibites cell migration. The multiple delicate adjustments of these reactions demonstrate the importance of hexosamine biosynthesis in cellular homeostasis, known to be deranged in diseases like diabetes and cancer) [Oikari 2016]
Function in Homo sapiens: metabolism (distinct contributions of glucosamine-6-phosphate (GlcN6P):glutamine-fructose-6-phosphate aminotransferases (GFAT1 and 2) and glucosamine-6-phosphate deaminases (GNPDA1 and 2) isozymes to the UDP-GlcNAc pool of cultured keratinocytes, and their consequences to the hyaluronan synthesis, one of the cellular processes most dependent on cytosolic UDP-GlcNAc supply, and to cell proliferation and migration, overview) [Oikari 2016]; metabolism (distinct contributions of glucosamine-6-phosphate (GlcN6P):glutamine-fructose-6-phosphate aminotransferases (GFAT1 and 2) and glucosamine-6-phosphate deaminases (GNPDA1 and 2)isozymes to the UDP-GlcNAc pool of cultured keratinocytes, and their consequences to the hyaluronan synthesis, one of the cellular processes most dependent on cytosolic UDP-GlcNAc supply, and to cell proliferation and migration, overview) [Oikari 2016]
Source tissue in Homo sapiens: brain [Pattabiraman 1961]; erythrocyte [Weidanz 1995]; keratinocyte [Oikari 2016]
Variants in Homo sapiens: generation of mutants truncated at positions 260 and 275 [Alvarez-Anorve 2011]; siRNA silencing of isozymes GNPDA1 and GDPDA2 with or withour simultanious silencing of glucosamine-6-phosphate (GlcN6P): glutamine-fructose-6-phosphate aminotransferases (GFAT1 and 2) isozymes, phenotypes, overview. Analysis of influences of the siRNAs against genes regulating hexosamine biosynthesis on mRNA levels of GFAT1, GNPDA1, and GNPDA2 by quantitative RT-PCR expression analysis. Cell proliferation and migration following GFAT and GNPDA depletion [Oikari 2016]; siRNA silencing of isozymes GNPDA1 and GDPDA2 with or without simultanious silencing of glucosamine-6-phosphate (GlcN6P):glutamine-fructose-6-phosphate aminotransferases (GFAT1 and 2) isozymes, phenotypes, overview. Analysis of influences of the siRNAs against genes regulating hexosamine biosynthesis on mRNA levels of GFAT1, GNPDA1, and GNPDA2 by quantitative RT-PCR expression analysis. Cell proliferation and migration following GFAT and GNPDA depletion. GNPDA1 siRNA, while ineffective by itself, can largely prevent the influence of mannose on UDP-GlcNAc and hyaluronan synthesis, thus raising GNPDA1 as a specific candidate for the target of mannose. The finding that GNPDA1 siRNA does not counteract the mannose-induced depletion of cell surface hyaluronan suggests that in addition to GNPDA1 mannose may target cell surface receptor activity [Oikari 2016]
Subunits in Homo sapiens: hexamer [Arreola 2003]
pH optimum in Homo sapiens: 8.5-8.7 [Pattabiraman 1961]; 9 [Weidanz 1995]; 8 (assay at) [Alvarez-Anorve 2011]
pH range in Homo sapiens: 7-9.5 (pH 7.0: about 55% of maximal activity, pH 9.5: about 74% of maximal activity) [Pattabiraman 1961]
Temperature optimum in Homo sapiens: 37 °C [Weidanz 1995]; 30 °C (assay at) [Alvarez-Anorve 2011]
Temperature range in Homo sapiens: 32-47 °C (about 90% of maximal activity at 32°C and 47°C) [Weidanz 1995]
pI in Homo sapiens: 8.55 (chromatofocusing) [Weidanz 1995]
Crystal structure in Homo sapiens: isozyme GNPDA1, X-ray diffraction structure determination and analysis at 1.75 A resolution [Alvarez-Anorve 2011]
Cloning in Homo sapiens: two enzyme genes GNP1 and GNP2 in the completely sequenced genomes [Arreola 2003]; expression of isozyme GNPDA1 in Escherichia coli strain IBPC 590 (DELTAnagEBACD DELTAlac), which carries a deletion of the chromosomal copy of the nag operon and expresses the recombinant enzyme constitutively from the lac promoter due to the lacI mutation [Alvarez-Anorve 2011]
Purification in Homo sapiens: recombinant enzyme [Arreola 2003]; recombinant isozyme GNPDA1 from Escherichia coli strain IBPC 590 by single purification step by means of allosteric-site affinity chromatography on N-6-aminohexanoyl-GlcN6P agarose [Alvarez-Anorve 2011]
Names used in Homo sapiens: GNPDA [Alvarez-Anorve 2011]; GNPDA1 [Oikari 2016]; GNPDA2 [Oikari 2016]

Protein in Giardia intestinalis: studied in [Steimle 1997, Kwiatkowska-Semrau 2015]
Natural substrates and products in Giardia intestinalis: alpha-D-glucosamine 6-phosphate + H2O <=> D-fructose 6-phosphate + NH3 [Kwiatkowska-Semrau 2015]; D-fructose 6-phosphate + NH3 <=> alpha-D-glucosamine 6-phosphate + H2O [Kwiatkowska-Semrau 2015]
Substrates and products in Giardia intestinalis: D-glucosamine 6-phosphate + H2O <=> D-fructose 6-phosphate + NH3 [Steimle 1997]
Activators (+) in Giardia intestinalis: enzyme activity is not modified by GlcNAc6P, UDPGlcNAc, or UDP-GalNAc [Kwiatkowska-Semrau 2015]
Inhibitors (-) in Giardia intestinalis: 2-deoxy-2-amino-D-glucitol 6-phosphate [Steimle 1997]
Ki in Giardia intestinalis: 0.0028 mM for 2-deoxy-2-amino-D-glucitol 6-phosphate (pH 7.8, 25°C, substrate : D-glucosamine-6-phosphate) [Steimle 1997]
KM in Giardia intestinalis: 0.38 mM for D-glucosamine 6-phosphate (pH 6.82, 39°C) [Steimle 1997]; 2.5 mM for D-fructose 6-phosphate (pH 8.9, 30°C) [Steimle 1997]; 19 mM for NH4+ (pH 6.82, 39°C) [Steimle 1997]; 1.21 mM for alpha-D-glucosamine 6-phosphate (HisC-tagged wild type enzyme, with D-fructose 6-phosphate as substrate, at pH 7.0 and 37°C) [Kwiatkowska-Semrau 2015]; 1.71 mM for D-fructose 6-phosphate (HisN-tagged wild type enzyme, with D-fructose 6-phosphate as substrate, at pH 7.0 and 37°C) [Kwiatkowska-Semrau 2015]; 2-3 mM for NH3 (untagged wild type enzyme, with D-fructose 6-phosphate as substrate, at pH 7.0 and 37°C) [Kwiatkowska-Semrau 2015]; 2.8 mM for D-fructose 6-phosphate (untagged wild type enzyme, with D-fructose 6-phosphate as substrate, at pH 7.0 and 37°C) [Kwiatkowska-Semrau 2015]; 3.52 mM for D-fructose 6-phosphate (HisC-tagged wild type enzyme, with D-fructose 6-phosphate as substrate, at pH 7.0 and 37°C) [Kwiatkowska-Semrau 2015]; 14 mM for NH3 (HisN-tagged wild type enzyme, with D-fructose 6-phosphate as substrate, at pH 7.0 and 37°C) [Kwiatkowska-Semrau 2015]; 38.1 mM for alpha-D-glucosamine 6-phosphate (untagged wild type enzyme, with D-fructose 6-phosphate as substrate, at pH 7.0 and 37°C) [Kwiatkowska-Semrau 2015]; 41.6 mM for NH3 (HisC-tagged wild type enzyme, with D-fructose 6-phosphate as substrate, at pH 7.0 and 37°C) [Kwiatkowska-Semrau 2015]; 45.2 mM for alpha-D-glucosamine 6-phosphate (HisN-tagged wild type enzyme, with D-fructose 6-phosphate as substrate, at pH 7.0 and 37°C) [Kwiatkowska-Semrau 2015]
Specific activity in Giardia intestinalis: 308 µmol/min/mg [Steimle 1997]; 0.5 µmol/min/mg (after 7.2fold purification, HisC-tagged enzyme, with D-fructose 6-phosphate as substrate, at pH 7.0 and 37°C) [Kwiatkowska-Semrau 2015]; 8.6 µmol/min/mg (crude extract, with D-fructose 6-phosphate as substrate, at pH 7.0 and 37°C) [Kwiatkowska-Semrau 2015]; 62 µmol/min/mg (after 7.2fold purification, untagged wild type enzyme, with D-fructose 6-phosphate as substrate, at pH 7.0 and 37°C) [Kwiatkowska-Semrau 2015]; 73 µmol/min/mg (after 7.2fold purification, HisN-tagged enzyme, with D-fructose 6-phosphate as substrate, at pH 7.0 and 37°C) [Kwiatkowska-Semrau 2015]
Subunits in Giardia intestinalis: monomer (1 * 29000, SDS-PAGE) [Steimle 1997]; x * 30700, native enzyme, SDS-PAGE [Kwiatkowska-Semrau 2015]; monomer or homodimer or homotetramer (the recombinant and wild type enzyme exhibit heterogeneity of the quaternary structure and in solution exist in three interconvertible forms, namely, monomeric, homodimeric, and homotetrameric. The monomer/dimer/tetramer ratios depended on protein concentration and fall within the range from 72:27:1 to 39:23:38. The enzyme is fully active in each of the oligomeric structures) [Kwiatkowska-Semrau 2015]
Molecular weight in Giardia intestinalis: 29000 Da (gel filtration) [Steimle 1997]; 30700 Da (x * 30700, native enzyme, SDS-PAGE) [Kwiatkowska-Semrau 2015]
pH optimum in Giardia intestinalis: 8.9 (both directions) [Steimle 1997]
Stability in Giardia intestinalis: labile to freezing and thawing [Steimle 1997]; introduction of the oligoHis tag at the enzyme's C-terminus results in almost complete loss of the catalytic activity, while the catalytic properties of HisN-tagged enzyme and the untagged wild type are very similar [Kwiatkowska-Semrau 2015]
Storage in Giardia intestinalis: -20°C, 50% glycerol, stable for up to 2 months [Steimle 1997]
Cloning in Giardia intestinalis: expressed in Escherichia coli BL21(DE3) pLysS cells [Kwiatkowska-Semrau 2015]
Purification in Giardia intestinalis: ammonium sulfate precipitation, Resource Q column chromatography, and Ni2+-IDA agarose column chromatography [Kwiatkowska-Semrau 2015]
Names used in Giardia intestinalis: 2-amino-2-deoxy-D-glucose-6-phosphate aminohydrolase (ketol-isomerizing) [Kwiatkowska-Semrau 2015]; EC 5.3.1.10 (formerly) [Kwiatkowska-Semrau 2015]; GlcN6P deaminase [Kwiatkowska-Semrau 2015]; glucosamine-6-phosphate deaminase [Kwiatkowska-Semrau 2015]; NagB [Kwiatkowska-Semrau 2015]

Protein in Gallus gallus: GNPDA2 (E1C878), GNPDA2 (I7C3V5), GNPDA2 (U5LV87), GNPDA2 (U5LXR4) (GNPDA2 (E1C878): cGNPDA2-a; Xinghua; GNPDA2 (I7C3V5): cGNPDA2-b; Xinghua; GNPDA2 (U5LV87): cGNPDA2-c; Xinghua; GNPDA2 (U5LXR4): cGNPDA2-d; Xinghua) [Ouyang 2016]
Natural substrates and products in Gallus gallus: alpha-D-glucosamine 6-phosphate + H2O <=> D-fructose 6-phosphate + NH3 [Ouyang 2016]
KM in Gallus gallus: allosterically regulated enzyme [Ouyang 2016]
Function in Gallus gallus: evolution (the GNPDA2 (glucosamine-6-phosphate deaminase 2) gene is a member of glucosamine-6-phosphate (GlcN6P) deaminase subfamily) [Ouyang 2016]; malfunction (two single-nucleotide polymorphisms of the GNPDA2 gene are significantly associated with body weight and a number of fatness traits in chicken, overview) [Ouyang 2016]; physiological function (the GNPDA2 gene encodes an allosteric enzyme of glucosamine 6-phosphate deaminase (GlcN6P), which can catalyzes the reversible conversion of D-glucosamine 6-phosphate into D-fructose-6-phosphate and ammonium. The GNPDA2 gene has a potential role in the regulation of body weight, fat and energy metabolism in chicken) [Ouyang 2016]
Expression in Gallus gallus: the level of cGNPDA2 mRNA is regulated by body weight, feeding/fasting and by consumption of the high-glucose-fat diet, overview [Ouyang 2016]
Source tissue in Gallus gallus: adipose tissue (subcutaneous fat and abdominal fat, high expression level) [Ouyang 2016]; cerebellum (low expression level) [Ouyang 2016]; duodenum (high expression level) [Ouyang 2016]; gizzard (low expression level) [Ouyang 2016]; glandular stomach (low expression level) [Ouyang 2016]; hypophysis [Ouyang 2016]; hypothalamus (high expression level) [Ouyang 2016]; kidney (low expression level) [Ouyang 2016]; liver [Ouyang 2016]; lung [Ouyang 2016]; analysis of effects on the enzyme by fasting and high-glucose-fat diet treatments, association analysis of variations of GNPDA2 with productive traits in chicken tissues, overview. The complete transcript GNPDA2-a is predominantly expressed in adipose tissue (subcutaneous and abdominal fat), hypothalamus, and duodenum. In fasting chickens, the mRNA level of GNPDA2 is decreased by 58.8% in hypothalamus, and returned to normal level after refeeding. High-glucose-fat diet fed chicken show GNPDA2 gene expression about 2fold higher in adipose tissue compared to control (basal diet), but decreased expression in hypothalamus. Two single-nucleotide polymorphisms of the GNPDA2 gene are significantly associated with body weight and a number of fatness traits in chicken. Tissue specific expression of GNPDA2 variants in Xinghua chicken, no significantly different in expression level of all tissues between female and male chicken [Ouyang 2016]; analysis of effects on the enzyme by fasting and high-glucose-fat diet treatments, association analysis of variations of GNPDA2 with productive traits in chicken tissues, overview. The complete transcript GNPDA2-a is predominantly expressed in adipose tissue (subcutaneous and abdominal fat), hypothalamus, and duodenum. In fasting chickens, the mRNA level of GNPDA2 is decreased by 58.8% in hypothalamus, and returned to normal level after refeeding. High-glucose-fat diet fed chicken show GNPDA2 gene expression about 2fold higher in adipose tissue compared to control (basal diet), but decreased expression in hypothalamus. Two single-nucleotide polymorphisms of the GNPDA2 gene are significantly associated with body weight and a number of fatness traits in chicken. Tissue specific expression of GNPDA2 variants in Xinghua chicken, no significantly different in expression level of all tissues between female and male chickens [Ouyang 2016]; pectoral muscle (low expression level) [Ouyang 2016]; preadipocyte [Ouyang 2016]; spleen [Ouyang 2016]; telencephalon (low expression level) [Ouyang 2016]
Variants in Gallus gallus: enzyme GNPDA2 overexpression and small interfering RNA (siRNA) knockout in chicken preadipocytes, phenotypes, overview. Two single-nucleotide polymorphisms of the GNPDA2 gene are significantly associated with body weight and a number of fatness traits in chicken. Two SNPs, g.6667C > T and g.7393C > T, in 3'-UTR are significantly associated with a number of productive traits in chicken. The genotyped results of these two SNPs are also confirmed by PCR-RFLP. The g.6667C > T and g.7393C > T (rs14486239) are both significantly associated with body weight during early stage (1-28 days old) of growth. The g.6667C > T is also significantly associated with chest depth and abdominal fat pad weight. The g.7393C > T is significantly associated with small intestine length, leg muscle weight, dressed weight, eviscerated weight, and semi-eviscerated weight [Ouyang 2016]; enzyme GNPDA2 overexpression and small interfering RNA (siRNA) knockout in chicken preadipocytes, phenotypes, overview. Two single-nucleotide polymorphisms of the GNPDA2 gene are significantly associated with body weight and a number of fatness traits in chicken. Two SNPs, g.6667C > T and g.7393C > T, in 3'-UTR are significantly associated with a number of productive traits in chicken. The genotypes resulting of these two SNPs are also confirmed by PCR-RFLP. The g.6667C > T and g.7393C > T (rs14486239) are both significantly associated with body weight during early stage (1-28 days old) of growth. The g.6667C > T is also significantly associated with chest depth and abdominal fat pad weight. The g.7393C > T is significantly associated with small intestine length, leg muscle weight, dressed weight, eviscerated weight, and semi-eviscerated weight [Ouyang 2016]
Cloning in Gallus gallus: gene GNPDA2, isozyme cGNPDA2-a, DNA and amino acid sequence determination and analysis, four chicken GNPDA2 transcripts, i.e. cGNPDA2-a, cGNPDA2-b, cGNPDA2-c, and cGNPDA2-d, are identified, genetic structure, sequence comparisons and phylogenetic analysis and tree, recombinant overexpression in chicken preadipocytes [Ouyang 2016]; gene GNPDA2, isozyme cGNPDA2-b, DNA and amino acid sequence determination and analysis, four chicken GNPDA2 transcripts, i.e. cGNPDA2-a, cGNPDA2-b, cGNPDA2-c, and cGNPDA2-d, are identified, genetic structure, sequence comparisons and phylogenetic analysis and tree, recombinant overexpression in chicken preadipocytes [Ouyang 2016]; gene GNPDA2, isozyme cGNPDA2-c, DNA and amino acid sequence determination and analysis, four chicken GNPDA2 transcripts, i.e. cGNPDA2-a, cGNPDA2-b, cGNPDA2-c, and cGNPDA2-d, are identified, genetic structure, sequence comparisons and phylogenetic analysis and tree, recombinant overexpression in chicken preadipocytes [Ouyang 2016]; gene GNPDA2, isozyme cGNPDA2-d, DNA and amino acid sequence determination and analysis, four chicken GNPDA2 transcripts, i.e. cGNPDA2-a, cGNPDA2-b, cGNPDA2-c, and cGNPDA2-d, are identified, genetic structure, sequence comparisons and phylogenetic analysis and tree, recombinant overexpression in chicken preadipocytes [Ouyang 2016]
Names used in Gallus gallus: cGNPDA2-a [Ouyang 2016]; cGNPDA2-b [Ouyang 2016]; cGNPDA2-c [Ouyang 2016]; cGNPDA2-d [Ouyang 2016]; glucosamine-6-phosphate deaminase 2 [Ouyang 2016]; glucosamine-6-phosphate deaminase 2 isoform 2 [Ouyang 2016]; glucosamine-6-phosphate deaminase 2 isoform 3 [Ouyang 2016]; glucosamine-6-phosphate isomerase (UniProt) [Ouyang 2016]; GNPDA2 [Ouyang 2016]

Protein in Bacillus subtilis: studied in [Chmara 1998, Vincent 2005]; nagB (O35000) [Alvarez-Anorve 2016]
Natural substrates and products in Bacillus subtilis: the enzyme catalyses the first commited step in a biosynthetic pathway leading to amino sugar-nucleotide precursor of bacterial peptidoglycan [Chmara 1998]; alpha-D-glucosamine 6-phosphate + H2O -> D-fructose 6-phosphate + NH3 [Alvarez-Anorve 2016]
Substrates and products in Bacillus subtilis: D-glucosamine 6-phosphate + H2O -> D-fructose 6-phosphate + NH3 [Chmara 1998, Vincent 2005]
Inhibitors (-) in Bacillus subtilis: N3-(4-Methoxyfumaroyl)-L-2,3-diaminopropanoic acid [Chmara 1998]; D-glucosamine 6-phosphate (substrate inhibition) [Vincent 2005]
Ki in Bacillus subtilis: 4 mM for D-glucosamine 6-phosphate (22°C, pH 8.0) [Vincent 2005]
KM in Bacillus subtilis: 0.13 mM for D-glucosamine 6-phosphate (22°C, pH 8.0) [Vincent 2005]; 1.5 mM for alpha-D-glucosamine 6-phosphate (recombinant enzyme, pH 7.4, 37°C) [Alvarez-Anorve 2016]
kcat in Bacillus subtilis: 2-8 s-1 for D-glucosamine 6-phosphate (22°C, pH 8.0) [Vincent 2005]; 110 s-1 for alpha-D-glucosamine 6-phosphate (recombinant enzyme, pH 7.4, 37°C) [Alvarez-Anorve 2016]
kcat/KM in Bacillus subtilis: 73.3 mM-1 s-1 for alpha-D-glucosamine 6-phosphate (recombinant enzyme, pH 7.4, 37°C) [Alvarez-Anorve 2016]
Variants in Bacillus subtilis: recombinant expression of the nonallosteric Bacillus subtilis homologue NagBBs in the NagBEC deficient Escherichia coli mutant, no effects on growth rates or competitive fitness on glucose or the amino sugars are detected, nor is any effect on the concentrations of central metabolites detected, thus demonstrating the robustness of amino sugar metabolism and leaving open the question of the role of allostery in the regulation of NagB [Alvarez-Anorve 2016]
Subunits in Bacillus subtilis: monomer (dynamic light scattering, analyticyal ultracentrifugation) [Vincent 2005]
pH optimum in Bacillus subtilis: 7.4 (assay at) [Alvarez-Anorve 2016]
Temperature optimum in Bacillus subtilis: 37 °C (assay at) [Alvarez-Anorve 2016]
Cloning in Bacillus subtilis: gene nagB, recombinant expression of the nonallosteric Bacillus subtilis homologue NagBBs in the NagBEC deficient Escherichia coli mutant, resulting in LAA195 (nagBBs+) [Alvarez-Anorve 2016]
Names used in Bacillus subtilis: NagB [Vincent 2005, Alvarez-Anorve 2016]; glucosamine-6-phosphate deaminase 1 [Alvarez-Anorve 2016]; glucosamine-6P deaminase [Alvarez-Anorve 2016]; NagBBs [Alvarez-Anorve 2016]

Protein in Canis lupus familiaris: studied in [Lara-Lemus 1992]
Natural substrates and products in Canis lupus familiaris: D-glucosamine 6-phosphate + H2O <=> D-fructose 6-phosphate + NH3 [Lara-Lemus 1992]
Activators (+) in Canis lupus familiaris: no effect by glucose 6-phosphate [Lara-Lemus 1992]; N-acetylglucosamine 6-phosphate (the cooperativity of the reaction is completely abolished by saturating concentrations of GlcNAcGP, this allosteric modulator activated the reaction with a typical K-effect, overview) [Lara-Lemus 1992]
Inhibitors (-) in Canis lupus familiaris: 2-deoxy-2-amino-D-glucitol 6-phosphate [Lara-Lemus 1992]; no effect by glucose 6-phosphate [Lara-Lemus 1992]
KM in Canis lupus familiaris: the enzyme displays positive homotropic cooperativity towards D-glucosamine 6-phosphate [Lara-Lemus 1992]; 0.25 mM for D-glucosamine 6-phosphate (hyperbolic kinetic conditions, in presence of 1 mM N-acetylglucosamine 6-phosphate, pH 8.8) [Lara-Lemus 1992]
kcat in Canis lupus familiaris: 42 s-1 for D-glucosamine 6-phosphate (per subunit, hyperbolic kinetic conditions, in presence of 1 mM N-acetylglucosamine 6-phosphate, pH 8.8) [Lara-Lemus 1992]; 255 s-1 for D-glucosamine 6-phosphate (hexameric enzyme, hyperbolic kinetic conditions, in presence of 1 mM N-acetylglucosamine 6-phosphate, pH 8.8) [Lara-Lemus 1992]
Specific activity in Canis lupus familiaris: 85 µmol/min/mg (purified enzyme) [Lara-Lemus 1992]
Source tissue in Canis lupus familiaris: kidney (cortex) [Lara-Lemus 1992]
Subunits in Canis lupus familiaris: hexamer (6 * 30400, SDS-PAGE) [Lara-Lemus 1992]
Molecular weight in Canis lupus familiaris: 30400 Da (6 * 30400, SDS-PAGE) [Lara-Lemus 1992]; 180000 Da (about, gel filtration) [Lara-Lemus 1992]
pH optimum in Canis lupus familiaris: 8.8 (assay at) [Lara-Lemus 1992]
pH range in Canis lupus familiaris: 6-10 (pH-profile, overview) [Lara-Lemus 1992]
pI in Canis lupus familiaris: 5.7 (isoelectric focusing and chromatofocusing) [Lara-Lemus 1992]
pH stability in Canis lupus familiaris: 5-9 (4°C, purified enzyme, overnight, in presence of different salts, stable) [Lara-Lemus 1992]
Storage in Canis lupus familiaris: 4°C, purified enzyme, pH 5.0-9.0, overnight, in presence of different salts, stable [Lara-Lemus 1992]
Purification in Canis lupus familiaris: native enzyme 1390fold from kidney cortex by affinity chromatography on N-epsilon-amino-n-hexanoyl-D-glucosamine-6-phosphate agarose and on phosphocellulose, the latter behaving as an active site affinity resin [Lara-Lemus 1992]
Names used in Canis lupus familiaris: formerly EC 5.3.1.10 [Lara-Lemus 1992]

References:
[Pattabiraman 1961] Pattabiraman, T.N.; Bachhawat, B.K. Purification of glucosamine 6-phosphate deaminase from human brain (1961), Biochim. Biophys. Acta, 54, 273-283.
[Steimle 1997] Steimle, P.A.; Lindmark, D.G.; Jarroll, E.L. Purification and characterization of encystment-induced glucosamine 6-phosphate isomerase in Giardia (1997), Mol. Biochem. Parasitol., 84, 149-153.
[Weidanz 1995] Weidanz, J.A.; Campbell, P.; DeLucas, L.J.; Jin, J.; Moore, D.; Roden, L.; Yu, H.; Heilmann, E.; Vezza, A.C. Glucosamine 6-phosphate deaminase in normal human erythrocytes (1995), Br. J. Haematol., 91, 72-79.
[Chmara 1998] Chmara, H.; Milewski, S.; Andruszkiewicz, R.; Mignini, F.; Borowski, E. Antibacterial action of dipeptides containing an inhibitor of glucosamine-6-phosphate isomerase (1998), Microbiology, 144, 1349-1358.
[Arreola 2003] Arreola, R.; Valderrama, B.; Morante, M.L.; Horjales, E. Two mammalian glucosamine-6-phosphate deaminases: a structural and genetic study (2003), FEBS Lett., 551, 63-70.
[Vincent 2005] Vincent, F.; Davies, G.J.; Brannigan, J.A. Structure and kinetics of a monomeric glucosamine 6-phosphate deaminase: missing link of the NagB superfamily? (2005), J. Biol. Chem., 280, 19649-19655.
[Lara-Lemus 1992] Lara-Lemus, R.; LIbreros-Minotta, C.A.; Altamirano, M.M.; Calcagno, M.L. Purification and characterization of glucosamine-6-phosphate deaminase from dog kidney cortex (1992), Arch. Biochem. Biophys., 297, 213-220.
[Alvarez-Anorve 2011] Alvarez-Anorve, L.I.; Alonzo, D.A.; Mora-Lugo, R.; Lara-Gonzalez, S.; Bustos-Jaimes, I.; Plumbridge, J.; Calcagno, M.L. Allosteric kinetics of the isoform 1 of human glucosamine-6-phosphate deaminase (2011), Biochim. Biophys. Acta, 1814, 1846-1853.
[Kwiatkowska-Semrau 2015] Kwiatkowska-Semrau, K.; Czarnecka, J.; Wojciechowski, M.; Milewski, S. Heterogeneity of quaternary structure of glucosamine-6-phosphate deaminase from Giardia lamblia (2015), Parasitol. Res., 114, 175-184.
[Oikari 2016] Oikari, S.; Makkonen, K.; Deen, A.J.; Tyni, I.; Kaernae, R.; Tammi, R.H.; Tammi, M.I. Hexosamine biosynthesis in keratinocytes roles of GFAT and GNPDA enzymes in the maintenance of UDP-GlcNAc content and hyaluronan synthesis (2016), Glycobiology, 26, 710-722 .
[Alvarez-Anorve 2016] Alvarez-Anorve, L.I.; Gaugue, I.; Link, H.; Marcos-Viquez, J.; Diaz-Jimenez, D.M.; Zonszein, S.; Bustos-Jaimes, I.; Schmitz-Afonso, I.; Calcagno, M.L.; Plumbridge, J. Allosteric activation of Escherichia coli glucosamine-6-phosphate deaminase (NagB) in vivo justified by intracellular amino sugar metabolite concentrations (2016), J. Bacteriol., 198, 1610-1620 .
[Ouyang 2016] Ouyang, H.; Zhang, H.; Li, W.; Liang, S.; Jebessa, E.; Abdalla, B.A.; Nie, Q. Identification, expression and variation of the GNPDA2 gene, and its association with body weight and fatness traits in chicken (2016), PeerJ, 4, e2129 .